3-hydroxy myristic acid (cpd23589) in ModelSEED biochemistry

formula C14H27O3, charge -1, mass 244.0; SMILES CCCCCCCCCCCC(O)CC(=O)[O-]; InChIKey ATRNZOYKSNPPBF-UHFFFAOYSA-M

Synonyms: 3-hydroxymyristate; 3-hydroxytetradecanoate; 3-hydroxytetradecanoate(1-); beta-hydroxymyristate

MetaCyc CPD-12808; ChEBI 84197

Consumed in:
- NADPH + 3-hydroxy myristic acid => H2O + NADP + 10 H+ + 4,9-dimethyldodeca-2,4,6,8,10-pentaene-1,12-dial (rxn36477, EC 1.2.1.5)
- NADH + 3-hydroxy myristic acid => H2O + NAD + 10 H+ + 4,9-dimethyldodeca-2,4,6,8,10-pentaene-1,12-dial (rxn36478, EC 1.2.1.5)
- ATP + CoA + 3-hydroxy myristic acid <=> PPi + AMP + 3-hydroxytetradecanoyl-CoA (rxn51872)